A lipid-related gene of Macaca mulatta (LIPID MAPS Proteome Database).

Together, these records describe CROT, carnitine O-octanoyltransferase (Macaca mulatta).